Pathway figure: Signaling pathways activated by catecholamines
Paper: Chronic Stress Promotes Cancer Development. Shirui Dai, et al. Front Oncol. 2020;10:1492. PMC7466429, F2
Possible Homo sapiens genes, matched automatically to the figure's text: LDHA, ARRB1, AR, USP28, MYC, MDM2, STAT3
Possible Mus musculus genes, matched automatically to the figure's text: gs, Gs, Ldha, Arrb1, pk, Ar, Usp28, Myc, Mdm2, Scr, Stat3

Caption: Signaling pathways activated by catecholamines. Stress-induced catecholamines activate the cAMP-PKA signaling pathway through β2 adrenergic receptors, thereby causing a series of downstream reactions. Src phosphorylation, DNA damage, p53 degradation, upregulation of VEGF and MMPs, and enhanced stem-like traits are key factors of tumorigenesis.
